MNXR160342: Delta 5 desaturase (16:1(9Z)/20:5(5z,8Z,11Z,14Z,17Z))(PC sn-2)

Reaction: Phosphatidylcholine(16:1(9Z)/20:4(8Z,11Z,14Z,17Z)) + 2 NADH + 2 Ferricytochrome b5 + O2 = Phosphatidylcholine(16:1(9Z)/20:5(5Z,8Z,11Z,14Z,17Z)) + 2 Ferrocytochrome b5 + 2 NAD(+) + 2 H2O
Not balanced or not checked.

The same reaction in each source database:
- BiGG PCD5DS_HDE_EPA_sn2_c (Delta 5 desaturase (16:1(9Z)/20:5(5z,8Z,11Z,14Z,17Z))(PC sn-2)): 2 H2O H2O + 2 Nicotinamide adenine dinucleotide + 2 Ferrocytochrome b5 + Phosphatidylcholine(16:1(9Z)/20:5(5Z,8Z,11Z,14Z,17Z)) = 2 Nicotinamide adenine dinucleotide - reduced + O2 O2 + 2 Ferricytochrome b5 + Phosphatidylcholine(16:1(9Z)/20:4(8Z,11Z,14Z,17Z))
